MNXR132766: carbonyl reductase (NADPH)

Reaction: Glutathione-4-Oxonon-2-enal (MNXM163399) + NADPH (MNXM738702) = Glutathione-4-Oxononanal (MNXM167832) + NADP(+) (MNXM5)
Not balanced or not checked.
Compounds:
- Glutathione-4-Oxonon-2-enal (MNXM163399; sabiorkM:18819)
- NADPH (MNXM738702; chebi:57783), C21H26N7O17P3, charge -4, SMILES NC(=O)C1=CN([C@@H]2O[C@H](COP(=O)([O-])OP(=O)([O-])OC[C@H]3O[C@@H](N4C=NC5=C4N=CN=C5N)[C@H](OP(=O)([O-])[O-])[C@@H]3O)[C@@H](O)[C@H]2O)C=CC1
- Glutathione-4-Oxononanal (MNXM167832; sabiorkM:18820)
- NADP(+) (MNXM5; chebi:58349), C21H25N7O17P3, charge -3, SMILES NC(=O)C1=CC=C[N+]([C@@H]2O[C@H](COP(=O)([O-])OP(=O)([O-])OC[C@H]3O[C@@H](N4C=NC5=C4N=CN=C5N)[C@H](OP(=O)([O-])[O-])[C@@H]3O)[C@@H](O)[C@H]2O)=C1
EC numbers: 1.1.1.184 (carbonyl reductase (NADPH))

The same reaction in each source database:
- SABIO-RK 6512: H+ + NADPH + Glutathione-4-Oxonon-2-enal = NADP+ + Glutathione-4-Oxononanal
